Curated chemical-gene interactions, Comparative Toxicogenomics Database
Organism: Rattus norvegicus

The compound analog results in increased expression of protein:
- Nos2, Ptgs2 (PMID 29458016)

Compound: Cellulose (MeSH D002482)
